(+)-O-Methylkolavelool
KEGG compound C21800

[Properties]
* Formula: C21H36O
* Exact mass: 304.2766
* Mol weight: 304.51

[Reactions]
* S-Adenosyl-L-methionine + (+)-Kolavelool <=> S-Adenosyl-L-homocysteine + (+)-O-Methylkolavelool (R11954, EC 2.1.1.347)
